glyceryl 2-arachidonate
Mus musculus, Comparative Toxicogenomics Database, MeSH C094503

Glyceryl 2-arachidonate results in increased expression of mRNA:
- Btg2, Cnr1, Cyp8b1, Yy1 (PMID 28095641)
- Creb3l3, Cyp27a1, Cyp7a1, Cyp7b1 (PMID 23894352)
- Ccr1, Cd36, Icam1 (PMID 29813086)

Glyceryl 2-arachidonate affects the expression of mRNA:
- Casp3, Egf, Fgf1, Gdnf (PMID 38462211)

Glyceryl 2-arachidonate results in decreased expression of mRNA:
- Il1b, Il6, Tnf (PMID 16364651)

Glyceryl 2-arachidonate affects the expression of protein:
- Egf, Gdnf (PMID 38462211)

Interactions in context:
- ABHD12 protein results in increased hydrolysis of glyceryl 2-arachidonate (PMID 18096503)
- ABHD6 protein results in increased hydrolysis of glyceryl 2-arachidonate (PMID 18096503)
- [[APOE protein affects the susceptibility to [Cholesterol, Dietary co-treated with Dietary Fats]] which affects the susceptibility to JZL 184] which affects the abundance of glyceryl 2-arachidonate (PMID 29813086)
- CNR1 gene mutant form inhibits the reaction [glyceryl 2-arachidonate results in increased expression of CYP27A1 mRNA] (PMID 23894352)
- CNR1 gene mutant form inhibits the reaction [glyceryl 2-arachidonate results in increased expression of CYP7A1 mRNA] (PMID 23894352)
- CNR1 gene mutant form inhibits the reaction [glyceryl 2-arachidonate results in increased expression of CYP7B1 mRNA] (PMID 23894352)
- CNR1 gene mutant form inhibits the reaction [glyceryl 2-arachidonate results in increased expression of CYP8B1 mRNA] (PMID 23894352)
- CNR1 gene mutant form inhibits the reaction [glyceryl 2-arachidonate results in increased phosphorylation of and results in increased activity of MAPK1 protein] (PMID 12657697)
- CNR1 gene mutant form inhibits the reaction [glyceryl 2-arachidonate results in increased phosphorylation of and results in increased activity of MAPK3 protein] (PMID 12657697)
- CNR1 protein affects the reaction [glyceryl 2-arachidonate inhibits the reaction [Sulfur Dioxide results in increased expression of PTGS2 protein]] (PMID 26209559)
- [CNR1 protein affects the susceptibility to Chlorpyrifos] which affects the hydrolysis of glyceryl 2-arachidonate (PMID 36858108)
- glyceryl 2-arachidonate binds to and results in increased activity of CNR2 protein (PMID 27194477)
- CRH protein results in increased abundance of glyceryl 2-arachidonate (PMID 26821211)
- 1-((fluoro(methyl)phosphoryl)oxy)-3-isopropoxypropan-2-yl oleate inhibits the reaction [DAGLA protein modified form results in increased chemical synthesis of glyceryl 2-arachidonate] (PMID 27071101)
- ESRRG protein results in increased abundance of glyceryl 2-arachidonate (PMID 31912162)
- FABP1 protein affects the abundance of glyceryl 2-arachidonate (PMID 29414765)
- FABP1 protein affects the reaction [Dronabinol results in increased abundance of glyceryl 2-arachidonate] (PMID 29414765)
- FABP1 protein affects the reaction [glyceryl 2-arachidonate results in increased abundance of anandamide] (PMID 29414765)
- [FMR1 gene mutant form results in increased activity of MGLL] which results in increased degradation of glyceryl 2-arachidonate (PMID 20393458)
- 1-(2-methylbenzoxazol-6-yl)-3-(1,5)naphthyridin-4-yl urea inhibits the reaction [HCRT protein modified form results in increased chemical synthesis of glyceryl 2-arachidonate] (PMID 27071101)
- HCRT protein modified form results in increased chemical synthesis of glyceryl 2-arachidonate (PMID 27071101)
- glyceryl 2-arachidonate inhibits the reaction [Serotonin promotes the reaction [Dextran Sulfate results in increased expression of IL1B protein]] (PMID 30611738)
- glyceryl 2-arachidonate inhibits the reaction [Serotonin promotes the reaction [Dextran Sulfate results in increased expression of IL6 protein]] (PMID 30611738)
- [Dietary Fats co-treated with LEP protein] results in increased chemical synthesis of glyceryl 2-arachidonate (PMID 27071101)
- glyceryl 2-arachidonate results in increased phosphorylation of and results in increased activity of MAPK1 protein (PMID 12657697)
- glyceryl 2-arachidonate results in increased phosphorylation of and results in increased activity of MAPK3 protein (PMID 12657697)
- [JZL 184 results in decreased activity of MGLL protein] which results in increased abundance of glyceryl 2-arachidonate (PMID 25030704, 26209559)
- MGLL gene mutant form results in increased abundance of glyceryl 2-arachidonate (PMID 25030704)
- MGLL protein affects the abundance of glyceryl 2-arachidonate (PMID 30301768)
- MGLL protein results in increased degradation of glyceryl 2-arachidonate (PMID 25030704)
- MGLL protein results in increased hydrolysis of glyceryl 2-arachidonate (PMID 18096503, 26209559)
- [MJN110 results in decreased activity of MGLL protein] which results in decreased hydrolysis of and results in increased abundance of glyceryl 2-arachidonate (PMID 26791602)
- glyceryl 2-arachidonate inhibits the reaction [Serotonin promotes the reaction [Dextran Sulfate results in increased activity of MPO protein]] (PMID 30611738)
- glyceryl 2-arachidonate inhibits the reaction [Sulfur Dioxide results in decreased expression of PPARG protein] (PMID 26209559)
- PPARG protein affects the reaction [glyceryl 2-arachidonate inhibits the reaction [Sulfur Dioxide results in increased expression of PTGS2 protein]] (PMID 26209559)
- PPARG protein affects the reaction [glyceryl 2-arachidonate inhibits the reaction [Sulfur Dioxide results in increased phosphorylation of RELA protein]] (PMID 26209559)
- 2-chloro-5-nitrobenzanilide inhibits the reaction [glyceryl 2-arachidonate inhibits the reaction [Sulfur Dioxide results in increased expression of PTGS2 protein]] (PMID 26209559)
- glyceryl 2-arachidonate inhibits the reaction [Sulfur Dioxide results in increased expression of PTGS2 protein] (PMID 26209559)
- Rimonabant inhibits the reaction [glyceryl 2-arachidonate inhibits the reaction [Sulfur Dioxide results in increased expression of PTGS2 protein]] (PMID 26209559)
- 2-chloro-5-nitrobenzanilide inhibits the reaction [glyceryl 2-arachidonate inhibits the reaction [Sulfur Dioxide results in increased phosphorylation of RELA protein]] (PMID 26209559)
- glyceryl 2-arachidonate inhibits the reaction [Sulfur Dioxide results in increased phosphorylation of RELA protein] (PMID 26209559)
- glyceryl 2-arachidonate inhibits the reaction [amyloid beta-protein (25-35) results in increased expression of TNF protein] (PMID 30769029)
- glyceryl 2-arachidonate inhibits the reaction [[Serotonin co-treated with Dextran Sulfate] results in increased expression of TNF protein] (PMID 30611738)

Effects on cell and tissue processes:
- [glyceryl 2-arachidonate binds to and results in increased activity of CNR2 protein] inhibits the reaction [Colforsin results in increased activation of adenylate cyclase activity], in HEK293 Cells (PMID 27194477)
- [glyceryl 2-arachidonate binds to and results in increased activity of CNR2 protein] inhibits the reaction [[Colforsin results in increased activation of adenylate cyclase activity] which results in increased abundance of Cyclic AMP], in HEK293 Cells (PMID 27194477)
- [3-(2-hydroxy-4-(1,1-dimethylheptyl)phenyl)-4-(3-hydroxypropyl)cyclohexanol affects acylglycerol metabolic process] which results in decreased abundance of glyceryl 2-arachidonate, in Corpus Striatum (PMID 30542263)
- [3-(2-hydroxy-4-(1,1-dimethylheptyl)phenyl)-4-(3-hydroxypropyl)cyclohexanol affects acylglycerol metabolic process] which results in decreased abundance of glyceryl 2-arachidonate, in Thalamus (PMID 30542263)
- [3-(2-hydroxy-4-(1,1-dimethylheptyl)phenyl)-4-(3-hydroxypropyl)cyclohexanol affects acylglycerol metabolic process] which results in decreased abundance of glyceryl 2-arachidonate, in Hypothalamus (PMID 30542263)
- [3-(2-hydroxy-4-(1,1-dimethylheptyl)phenyl)-4-(3-hydroxypropyl)cyclohexanol affects acylglycerol metabolic process] which results in decreased abundance of glyceryl 2-arachidonate, in Mesencephalon (PMID 30542263)
- [3-(2-hydroxy-4-(1,1-dimethylheptyl)phenyl)-4-(3-hydroxypropyl)cyclohexanol affects acylglycerol metabolic process] which results in decreased abundance of glyceryl 2-arachidonate, in Brain Stem (PMID 30542263)
- [glyceryl 2-arachidonate binds to and results in increased activity of CNR2 protein] which results in increased adenylate cyclase-inhibiting G protein-coupled acetylcholine receptor signaling pathway, in HEK293 Cells (PMID 27194477)
- [SCH 442416 results in increased adult locomotory behavior] which results in increased abundance of glyceryl 2-arachidonate, in Corpus Striatum (PMID 20147543)
- [cyclopamine affects arachidonic acid metabolic process] which results in increased abundance of glyceryl 2-arachidonate, in Neurons (PMID 33168583)
- [lipopolysaccharide, Escherichia coli O111 B4 affects arachidonic acid metabolic process] which results in increased abundance of glyceryl 2-arachidonate, in Lung (PMID 33900070)
- (3R)-((2,3-dihydro-5-methyl-3-((4-morpholinyl)methyl)pyrrolo-(1,2,3-de)-1,4-benzoxazin-6-yl)(1-naphthalenyl))methanone inhibits the reaction [[glyceryl 2-arachidonate results in increased ATP export] which results in increased secretion of Adenosine Triphosphate], in Hippocampus, Astrocytes (PMID 27757991)
- [Formaldehyde results in increased behavioral response to chemical pain] which results in decreased abundance of glyceryl 2-arachidonate, in Foot (PMID 19027877)
- OMDM 169 inhibits the reaction [[Formaldehyde results in increased behavioral response to chemical pain] which results in decreased abundance of glyceryl 2-arachidonate], in Foot (PMID 19027877)
- glyceryl 2-arachidonate results in increased bile acid biosynthetic process, in Liver (PMID 28095641)
- glyceryl 2-arachidonate results in increased bile acid biosynthetic process, in Serum (PMID 28095641)
- [[Dietary Fats co-treated with 1-((fluoro(methyl)phosphoryl)oxy)-3-isopropoxypropan-2-yl oleate] results in increased cannabinoid biosynthetic process] which results in increased chemical synthesis of glyceryl 2-arachidonate, in Arcuate Nucleus of Hypothalamus (PMID 27071101)
- 6-methyl-2-(phenylethynyl)pyridine inhibits the reaction [glyceryl 2-arachidonate inhibits the reaction [Glutamic Acid results in increased cell death]], in Embryo, Mammalian, Corpus Striatum, Neurons, Cells, Cultured (PMID 27543109)
- AM 251 inhibits the reaction [glyceryl 2-arachidonate inhibits the reaction [Glutamic Acid results in increased cell death]], in Embryo, Mammalian, Corpus Striatum, Neurons, Cells, Cultured (PMID 27543109)
- glyceryl 2-arachidonate inhibits the reaction [Glutamic Acid results in increased cell death], in Embryo, Mammalian, Corpus Striatum, Neurons, Cells, Cultured (PMID 27543109)
- glyceryl 2-arachidonate affects cellular metabolic process, in Sertoli Cells, Cell Line (PMID 38462211)
- [[Morphine co-treated with MJN110] results in increased fatty acid derivative metabolic process] which results in increased abundance of glyceryl 2-arachidonate, in Brain (PMID 26791602)
- [[Morphine co-treated with MJN110] results in increased fatty acid derivative metabolic process] which results in increased abundance of glyceryl 2-arachidonate, in Spinal Cord (PMID 26791602)
- glyceryl 2-arachidonate promotes the reaction [Glutamic Acid results in increased ferroptosis], in Hippocampus, Neurons, Cell Line (PMID 31104297)
- (3R)-((2,3-dihydro-5-methyl-3-((4-morpholinyl)methyl)pyrrolo-(1,2,3-de)-1,4-benzoxazin-6-yl)(1-naphthalenyl))methanone inhibits the reaction [[glyceryl 2-arachidonate results in increased glutamate secretion] which results in increased secretion of Glutamic Acid], in Hippocampus, Astrocytes (PMID 27757991)
- [[Docosahexaenoic Acids affects icosanoid metabolic process] which results in decreased abundance of Arachidonic Acid] which results in decreased chemical synthesis of glyceryl 2-arachidonate, in Plasma (PMID 26219414)
- glyceryl 2-arachidonate inhibits the reaction [[amyloid beta-protein (25-35) results in increased import into cell] which results in increased uptake of Ethidium], in Cerebral Cortex, Astrocytes, Cells, Cultured (PMID 27757991)
- glyceryl 2-arachidonate inhibits the reaction [[amyloid beta-protein (25-35) results in increased import into cell] which results in increased uptake of Ethidium], in Hippocampus, Astrocytes (PMID 27757991)
- glyceryl 2-arachidonate inhibits the reaction [[amyloid beta-protein (25-35) results in increased import into cell] which results in increased uptake of Ethidium], in CA1 Region, Hippocampal, Pyramidal Cells (PMID 27757991)
- Rimonabant inhibits the reaction [glyceryl 2-arachidonate inhibits the reaction [[amyloid beta-protein (25-35) results in increased import into cell] which results in increased uptake of Ethidium]], in Cerebral Cortex, Astrocytes, Cells, Cultured (PMID 27757991)
- Rimonabant inhibits the reaction [glyceryl 2-arachidonate inhibits the reaction [[amyloid beta-protein (25-35) results in increased import into cell] which results in increased uptake of Ethidium]], in Hippocampus, Astrocytes (PMID 27757991)
- Rimonabant inhibits the reaction [glyceryl 2-arachidonate inhibits the reaction [[amyloid beta-protein (25-35) results in increased import into cell] which results in increased uptake of Ethidium]], in CA1 Region, Hippocampal, Pyramidal Cells (PMID 27757991)
- [CNR2 protein affects lipid metabolic process] which affects the abundance of glyceryl 2-arachidonate analog, in Eye (PMID 30232034)
- [Dronabinol affects lipid metabolic process] which results in decreased abundance of glyceryl 2-arachidonate, in Cerebral Cortex (PMID 29408467)
- [Dronabinol affects lipid metabolic process] which results in decreased abundance of glyceryl 2-arachidonate, in Cerebellum (PMID 29408467)
- [Dronabinol affects lipid metabolic process] which results in decreased abundance of glyceryl 2-arachidonate, in Thalamus (PMID 29408467)
- [Dronabinol affects lipid metabolic process] which results in decreased abundance of glyceryl 2-arachidonate, in Mesencephalon (PMID 29408467)
- [Dronabinol affects lipid metabolic process] which results in decreased abundance of glyceryl 2-arachidonate, in Brain Stem (PMID 29408467)
- [[HU 308 co-treated with lipopolysaccharide, E. coli O26-B6] affects lipid metabolic process] which results in increased abundance of glyceryl 2-arachidonate, in Eye (PMID 30232034)
- [[HU 308 co-treated with lipopolysaccharide, E. coli O26-B6] affects lipid metabolic process] which results in increased abundance of glyceryl 2-arachidonate analog, in Eye (PMID 30232034)
- glyceryl 2-arachidonate results in increased long-term synaptic depression, in Ventral Tegmental Area, GABAergic Neurons (PMID 29038246)
- AM 281 inhibits the reaction [glyceryl 2-arachidonate results in increased macrophage chemotaxis], in Macrophages, Cell Line, Transformed (PMID 29813086)
- glyceryl 2-arachidonate results in increased macrophage chemotaxis, in Macrophages, Cell Line, Transformed (PMID 29813086)
- iodopravadoline inhibits the reaction [glyceryl 2-arachidonate results in increased macrophage chemotaxis], in Macrophages, Cell Line, Transformed (PMID 29813086)
- Cannabidiol inhibits the reaction [[glyceryl 2-arachidonate results in increased presynaptic modulation of chemical synaptic transmission] which results in increased negative regulation of excitatory postsynaptic potential], in Hippocampus, Neurons, Cells, Cultured (PMID 29669714)
- [glyceryl 2-arachidonate results in increased presynaptic modulation of chemical synaptic transmission] which results in increased negative regulation of excitatory postsynaptic potential, in Hippocampus, Neurons, Cells, Cultured (PMID 29669714)
- glyceryl 2-arachidonate inhibits the reaction [amyloid beta-protein (25-35) results in increased neuron death], in CA1 Region, Hippocampal, Pyramidal Cells (PMID 27757991)
- [Rimonabant co-treated with SR 144528] inhibits the reaction [glyceryl 2-arachidonate inhibits the reaction [amyloid beta-protein (25-35) results in increased neuron death]], in CA1 Region, Hippocampal, Pyramidal Cells (PMID 27757991)
- Rimonabant inhibits the reaction [glyceryl 2-arachidonate inhibits the reaction [amyloid beta-protein (25-35) results in increased neuron death]], in CA1 Region, Hippocampal, Pyramidal Cells (PMID 27757991)
- SR 144528 inhibits the reaction [glyceryl 2-arachidonate inhibits the reaction [amyloid beta-protein (25-35) results in increased neuron death]], in CA1 Region, Hippocampal, Pyramidal Cells (PMID 27757991)
- [cyclopamine results in increased neuron differentiation] which results in increased abundance of glyceryl 2-arachidonate, in Neurons (PMID 33168583)
- CNR1 protein affects the reaction [glyceryl 2-arachidonate inhibits the reaction [Sulfur Dioxide results in increased positive regulation of neuron apoptotic process]], in Hippocampus (PMID 26209559)
- glyceryl 2-arachidonate inhibits the reaction [Sulfur Dioxide results in increased positive regulation of neuron apoptotic process], in Hippocampus (PMID 26209559)
- Cannabidiol inhibits the reaction [glyceryl 2-arachidonate results in increased presynaptic modulation of chemical synaptic transmission], in Hippocampus, Neurons, Cells, Cultured (PMID 29669714)
- glyceryl 2-arachidonate results in increased presynaptic modulation of chemical synaptic transmission, in Hippocampus, Neurons, Cells, Cultured (PMID 29669714)
- glyceryl 2-arachidonate inhibits the reaction [[amyloid beta-protein (25-35) results in increased wide pore channel activity] which results in increased uptake of Ethidium], in Cerebral Cortex, Astrocytes, Cells, Cultured (PMID 27757991)
- glyceryl 2-arachidonate inhibits the reaction [[amyloid beta-protein (25-35) results in increased wide pore channel activity] which results in increased uptake of Ethidium], in Hippocampus, Astrocytes (PMID 27757991)
- glyceryl 2-arachidonate inhibits the reaction [[amyloid beta-protein (25-35) results in increased wide pore channel activity] which results in increased uptake of Ethidium], in CA1 Region, Hippocampal, Pyramidal Cells (PMID 27757991)
- Rimonabant inhibits the reaction [glyceryl 2-arachidonate inhibits the reaction [[amyloid beta-protein (25-35) results in increased wide pore channel activity] which results in increased uptake of Ethidium]], in Cerebral Cortex, Astrocytes, Cells, Cultured (PMID 27757991)
- Rimonabant inhibits the reaction [glyceryl 2-arachidonate inhibits the reaction [[amyloid beta-protein (25-35) results in increased wide pore channel activity] which results in increased uptake of Ethidium]], in Hippocampus, Astrocytes (PMID 27757991)
- Rimonabant inhibits the reaction [glyceryl 2-arachidonate inhibits the reaction [[amyloid beta-protein (25-35) results in increased wide pore channel activity] which results in increased uptake of Ethidium]], in CA1 Region, Hippocampal, Pyramidal Cells (PMID 27757991)
- [arachidonyl-2-chloroethylamide results in increased xenobiotic metabolic process] which results in increased abundance of glyceryl 2-arachidonate, in Hepatocytes, Cell Line, Transformed (PMID 31912162)
- [arachidonyl-2-chloroethylamide results in increased xenobiotic metabolic process] which results in increased abundance of glyceryl 2-arachidonate, in Liver (PMID 31912162)
- ESRRG protein affects the reaction [[arachidonyl-2-chloroethylamide results in increased xenobiotic metabolic process] which results in increased abundance of glyceryl 2-arachidonate], in Hepatocytes, Cell Line, Transformed (PMID 31912162)
- ESRRG protein affects the reaction [[arachidonyl-2-chloroethylamide results in increased xenobiotic metabolic process] which results in increased abundance of glyceryl 2-arachidonate], in Liver (PMID 31912162)
- GSK5182 inhibits the reaction [[arachidonyl-2-chloroethylamide results in increased xenobiotic metabolic process] which results in increased abundance of glyceryl 2-arachidonate], in Liver (PMID 31912162)
